UMP biosynthesis I

Organism: Escherichia coli K-12 MG1655
Source: EcoCyc 27.1

Reactions in order:
1. 2 ATP + L-glutamine + hydrogen carbonate + H2O => 2 H+ + carbamoyl phosphate + L-glutamate + phosphate + 2 ADP (EC 6.3.5.5; CARBPSYN-RXN)
   enzyme: carbamoyl phosphate synthetase, encoded by carA (b0032) + carB (b0033); cofactors: Mg2+; activated by ammonium (allosteric), L-ornithine (allosteric), K+, IMP (allosteric); inhibited by acivicin, L-azaserine, L-2-amino-4-oxo-5-chloropentanoate, cyanate (competitive), 6-diazo-5-oxonorleucine, UMP (allosteric), 6-diazo-5-oxo-norvaline; Km ATP 10 µM, ADP 101 µM, ATP 320 µM, ATP 29 µM, ATP 44 µM, ATP 240 µM, ATP 430 µM, ATP 440 µM, L-glutamine 120 µM, hydrogen carbonate 1330 µM, ADP 130 µM, L-glutamine 150 µM, hydrogen carbonate 640 µM; kcat L-glutamine 4 /s, L-glutamine 2.2 /s, ATP 3.6 /s, ATP 4.04 /s, ATP 4.79 /s; evidence: experimental, PMID 215204, 229896, 223631, 6996701, 1737023, 5332549, 5319709, 3525565, 2186028, 1868065, 1531767, 1459243, 8095404. Note: Much of the early biochemical work was done with enzyme purified from E. coli B, e.g. [PMID 14301456, 5326356, 5339549, 5339550, 5339592, 4875281, 4884140, 4895023, 4903882, 4944634, 5003988, 4552049, 4568602, 4361273, 4574650, 4358554, 4358555, 4361832, 235545, 240389, 241076, 184454, 189805, 189806, 202598, 203588, 6243640, 6248548, 6754720].  In addition to the Mg2+ needed to complex with the nucleotide substrate, free Mg2+ is an absolute requirement for activity. Other ions also bind at the divalent cation site and the nucleotide site [PMID 229896].  In vitro, the enzyme also catalyzed ATP synthesis from carbamoyl-phosphate and ADP in the reverse direction [PMID 1737023]. High concentrations of ammonium enable catalytic activity in the absence of glutamine [PMID 3525565].  Representative kinetic data shown in the table on this page are for the following activities of the carbamoyl phosphate synthetase complex (assay conditions varied): glutamine-dependent ATPase reaction [PMID 14718657, 20187643, 18458150, 17209549, 1737023, 15081891, 9361005, 15876373], bicarbonate-dependent ATPase reaction [PMID 1737023], ATP synthesis reaction [PMID 20187643, 12244118] and glutaminase reaction [PMID 20187643]. For example, the kinetic parameters given in [PMID 20187643] are as follows: for the glutamine-dependent ATPase activity the Km for ATP was 0.24 mM and the kcat was 3.60 s^-1; for the bicarbonate-dependent ATPase activity (measured in the absence of glutamine) the Km for ATP was 0.051 mM and the kcat was 0.170 s^-1; for glutaminase activity the Km for glutamine was 0.15 mM and the kcat was 2.20 s^-1; and for ATP synthesis from ADP and carbamoyl phosphate the Km for ADP was 0.13 mM and the kcat was 0.13 s^-1.  The glutaminase activity showed two pH optima at 4.3 and 9.3 [PMID 8095404].  Ornithine activates the overall reaction by decreasing the apparent Km for MgATP, while UMP inhibits the reaction by increasing the apparent Km for MgATP [PMID 1531767].
2. L-aspartate + carbamoyl phosphate => H+ + N-carbamoyl-L-aspartate + phosphate (EC 2.1.3.2; ASPCARBTRANS-RXN)
   enzyme: aspartate carbamoyltransferase, encoded by pyrI (b4244) + pyrB (b4245); activated by ATP (allosteric); inhibited by succinate (competitive), N-(phosphonacetyl)-L-aspartate (competitive), CTP (allosteric); evidence: experimental, PMID 5333198, 5320387, 13897943, 5338508, 4926546. Note: UTP potentiates inhibition by CTP [PMID 2643106, 1939236, 6302686]. The inhibitor CTP and the activator ATP do not simply act in inverse ways on the same equilibrium [PMID 1908015].  The enzyme binds Zn2+ tightly, but the ion does not appear to be required for catalytic activity [PMID 4926546].  Mutant analysis indicated that aspartate and carbamyl phosphate homotropic co-operativity are separable and that CTP inhibition can be partially decoupled from ATP activation [PMID 6350607].
3. H+ + N-carbamoyl-L-aspartate <=> (S)-dihydroorotate + H2O (EC 3.5.2.3; DIHYDROOROT-RXN)
   enzyme: dihydroorotase, encoded by pyrC (b1062); cofactors: Zn2+; Km (S)-dihydroorotate 80 µM, N-carbamoyl-L-aspartate 1700 µM, N-carbamoyl-L-aspartate 470 µM, (S)-dihydroorotate 75.6 µM; kcat N-carbamoyl-L-aspartate 160 /s, (S)-dihydroorotate 100 /s, (S)-dihydroorotate 127 /s; evidence: experimental, PMID 16213543, 6142052, 2871020, 1671037, 8811890, 11570854, 15610022, 17711307. Note: The kcat/Km of the reaction in the direction of dihydroorotate formation is 1 x 10^5 M^-1 s^-1, and in the direction of carbamoyl aspartate formation is 1.2 x 10^6 M^-1 s^-1. pH-rate profiles show that the enzyme must be in a protonated state for optimal dihydroorotate formation, and in an unprotonated state for optimal dihydroorotate hydrolysis [PMID 15610022].
4. an electron-transfer-related quinone + (S)-dihydroorotate [in] => an electron-transfer-related quinol + orotate [in] (EC 1.3.5.2; DIHYDROOROTATE-DEHYDROGENASE-RXN; location: inner membrane (sensu Gram-negative Bacteria))
   enzyme: dihydroorotate dehydrogenase, encoded by pyrD (b0945); cofactors: FMN; inhibited by orotate (competitive); evidence: experimental, PMID 2992959, 10074342, 11284694, 11437361, 15174861, 19530672, 14197872. Note: The first half reaction (flavin reduction) is essentially irreversible [PMID 10074342].
5. 5-phospho-α-D-ribose 1-diphosphate + orotate <=> orotidine 5'-phosphate + diphosphate (EC 2.4.2.10; OROPRIBTRANS-RXN)
   enzyme: orotate phosphoribosyltransferase, encoded by pyrE (b3642); cofactors: Mg2+; Km 5-phospho-α-D-ribose 1-diphosphate 40 µM, orotate 30 µM, diphosphate 13 µM, orotidine 5'-phosphate 3.6 µM; evidence: experimental, PMID 361403, 9222315, 6349999, 6389507, 2419315
6. H+ + orotidine 5'-phosphate => CO2 + UMP (EC 4.1.1.23; OROTPDECARB-RXN)
   enzyme: orotidine-5'-phosphate decarboxylase, encoded by pyrF (b1281); inhibited by 6-phosphonouridine 5'-monophosphate (competitive); Km orotidine 5'-phosphate 1 µM, orotidine 5'-phosphate 6 µM; kcat orotidine 5'-phosphate 2 /s; evidence: experimental, PMID 6355062, 2956254

Genes (8): carA, carB, pyrI, pyrB, pyrC, pyrD, pyrE, pyrF

Identifier: PWY-5686
Synonyms: uridine-5'-phosphate biosynthesis I; de novo biosynthesis of uridine-5'-phosphate I; de novo biosynthesis of uridine-5'-monophosphate I
Pathway class: UMP Biosynthesis
Part of: superpathway of pyrimidine deoxyribonucleotides de novo biosynthesis; superpathway of pyrimidine ribonucleotides de novo biosynthesis
Linked pathways: UMP -> UTP and CTP de novo biosynthesis; carbamoyl phosphate -> L-arginine biosynthesis I (via L-ornithine)
Evidence: experimental
References: PMID 36319206

Summary:
General Background

Pyrimidine and purine nucleotides are components of nucleic acids in all living organisms. Although the enzymatic steps in their de novo biosynthesis are conserved, some differences in the enzymes exist. For example in bacteria and plants the three steps leading from carbamoyl phosphate to orotate are catalyzed by three different proteins, while in mammals they are catalyzed by a single multifunctional CAD protein. In plants and animals the last two steps of the pathway are catalyzed by the bifunctional enzyme UMP synthase, whereas bacteria express two separate proteins for this purpose (in [PMID 8619816, 12369616] and reviewed in [PMID 16669783].

About This Pathway

The de novo pyrimidine nucleotide biosynthetic pathway converts bicarbonate, L-glutamine, L-aspartate and 5-phospho-α-D-ribose 1-diphosphate (PRPP) to uridine 5'-phosphate (UMP), a pyrimidine ribonucleotide that can be subsequently converted to other pyrimidine ribonucleotides as shown in the link at the end of this pathway, and in the superpathway links below.

The first enzyme, carbamoyl phosphate synthetase, forms carbamoyl phosphate from ATP, bicarbonate, and ammonia derived from L-glutamine. Carbamoyl phosphate is both an intermediate of pyrimidine synthesis and also a precursor for the synthesis of amino acids such as L-arginine and L-citrulline as shown in the pathway link, and L-canavanine in plants [PMID 16480916].

The next step, which is catalyzed by aspartate transcarbamylase, is the condensation of carbamoyl phosphate with L-aspartate forming N-carbamoyl-L-aspartate. This is the committed step in pyrimidine nucleotide biosynthesis. N-carbamoyl-L-aspartate, is then cyclized to (S)-dihydroorotate, the first intermediate that contains a pyrimidine ring. This compound is oxidized to orotate by dihydroorotate dehydrogenase. Orotate, an aromatic pyrimidine base, is therefore formed in three steps from carbamoyl phosphate. 

The final two steps, the condensation of orotate with PRPP forming the first pyrimidine nucleotide orotidine 5'-phosphate (OMP), followed by the decarboylation of OMP to UMP, are carried out by the enzymes orotate phosphoribosyltransferase and orotidine 5'-phosphate decarboxylase. UMP was identified in early work as an inhibitor of the first enzyme carbamoyl phosphate synthase [PMID 4358555].

In enteric bacteria the pyrimidine biosynthetic genes are scattered on the chromosome and may be a single transcriptional unit or part of a small operon. They have their own regulatory mechanisms and are not regulated by a common repressor. 

Review: Jensen, K.F., G. Dandanell, B. Hove-Jensen and M. Willemoes (2008) "Nucleotides, Nucleosides and Nucleobases" EcoSal 3.6.2
